Reaction: H(+) [side 1] + ADP [side 1] + PG(18:2(9Z,12Z)/0:0) [side 2] + phosphate [side 1] = ATP [side 1] + PG(18:2(9Z,12Z)/0:0) [side 1] + H2O [side 1]
Mass and charge balanced. Transport between compartments.

The same reaction in each source database:
- ModelSEED: H2O [inside] + ATP [inside] + 1-(9Z,12Z-octadecadienoyl)-sn-glycero-3-phospho-(1'-sn-glycerol) [inside] = ADP [inside] + Phosphate [inside] + H+ [inside] + 1-(9Z,12Z-octadecadienoyl)-sn-glycero-3-phospho-(1'-sn-glycerol) [outside]

Names: Mg2+-ATPase; 3.6.3.1-RXN.ce.metaexp.CPD-8366_CPD-8366; ATP phosphohydrolase (phospholipid-flipping); aminophospholipid-transporting ATPase; flippase; phospholipid-translocating ATPase
EC numbers: 3.6.3.1 (Transferred entry: 7.6.2.1)
Source identifiers: ModelSEED rxn18294
MetaNetX MNXR174621
